Pathway figure: Schematic representation of the two metabolic pathways of propionate in humans
Paper: Flux analysis of inborn errors of metabolism. D.-J. Reijngoud. J Inherit Metab Dis. 2018;41(3):309-328. PMC5959979, F7

Caption: Schematic representation of the two metabolic pathways of propionate in humans. a The canonical vitamin B12 dependent pathway of propionate conversion into succinate. b The modified β-oxidation pathway of propionate with cytotoxic intermediates. MM-methylmalonyl, 3HP-3-hydroxypropionate, MSA-malonic semialdehyde. Source: (Watson et al ). Reproduced with permission from the publisher of eLife journal
